YOR292C (SGD:S000005818)
Organism: Saccharomyces cerevisiae S288C
Type: Gene Ontology causal activity model

Annotated activities:
- YOR292C has no recorded biological process [no data found: GO_REF:0000015]
- YOR292C has no recorded molecular function [no data found: GO_REF:0000015]
Other statements:
- YOR292C (located in fungal-type vacuole) [high throughput direct assay: PMID 14562095]